VAV2 (vav 2 guanine nucleotide exchange factor)
Signalling relations curated in SPIKE. Organism: Homo sapiens.

- Member of: VAVs (family)
- Upstream: EGFR activates (+) VAV2 by phosphorylation [Tams 2003, PMID 12454019]
- Upstream: MYC inhibits (-) VAV2 by transcription regulation. MYC putative target genes [Zeller 2006, PMID 17093053]
- Interacts with: SYK [PMID 10749872]; LCP2 [PMID 11262396]; ERBB2 [PMID 16273093]; PRLR (Y2H) [PMID 17145710]; EGFR [PMID 10618391]; SH3BP2 [PMID 15345594]; NEK3 (Y2H) [PMID 17145710]; ERBB3 [PMID 16273093]; CBL [PMID 15345594]; GRB2 (Y2H) [PMID 12577067, 17145710]